Ibuprofen Action Pathway
Source: PathBank, through Pathway Commons. Organism: Homo sapiens.
The pairs below are inferred automatically from reactions and complexes. Any citations are for those, not for the pair itself.

Network:
ALOX15 catalyses a step that precedes the step catalysed by GPX1 [PMID 1662607, 2217179, 2318885, 2377602, 2501828, 6816802 and 6 more].
ALOX5 catalyses a step that precedes the step catalysed by GPX1 [PMID 3006030, 3118366, 3164719, 6816802, 8428933, 10549853 and 3 more]; LTA4H [PMID 1897988, 2995393, 3006030, 3118366, 3164719, 6322165 and 13 more].
CYP2C19 catalyses a step that precedes the step catalysed by CYP2C9 [PMID 28478157, 31629065].
CYP2C8 catalyses a step that precedes the step catalysed by CYP2C9 [PMID 15155557, 17286541, 28478157, 31629065].
PLA2G4B catalyses a step that precedes the step catalysed by ALOX12, ALOX15, ALOX15B, ALOX5.
PTGDS catalyses a step that precedes the step catalysed by AKR1C3 [PMID 8093029].
PTGS1 catalyses a step that precedes the step catalysed by PTGES [PMID 1907252, 10922363, 11847219, 14511332]; PTGIS [PMID 1380156, 1907252, 2120373, 2491846, 4514999, 7947975 and 4 more]; PTGS2 [PMID 1380156, 4514999, 4521806, 4776443, 7947975, 9139685 and 9 more]; TBXAS1 [PMID 945611, 1380156, 1907252, 4514999, 7925341, 7947975 and 4 more].
PTGS2 catalyses a step that precedes the step catalysed by PTGES [PMID 1907252, 10922363, 11847219, 14511332, 16373578]; PTGIS [PMID 1380156, 1907252, 2120373, 2491846, 4514999, 7947975 and 5 more]; PTGS1 [PMID 1380156, 4514999, 4521806, 4776443, 7947975, 9139685]; TBXAS1 [PMID 945611, 1380156, 4514999, 7925341, 7947975, 9139685 and 4 more].
5-HPETE is consumed under control of ALOX5, GPX1.
Each of Lecithin, PC(14:0/20:4(5Z,8Z,11Z,14Z)), 1-myristoyl-sn-glycero-3-phosphocholine is consumed under control of PLA2G4B.
11,12-EET is consumed under control of EPHX2.
dioxygen is consumed under control of CYP2U1, CYP4A11, CYP4F8.
prostaglandin E2 is consumed under control of CBR1 [PMID 7005231, 18493841].
prostaglandin H2 is consumed under control of PRXL2B [PMID 18006499, 20950588]; PTGDS [PMID 20667974]; PTGES [PMID 10922363, 12835322, 18682561]; PTGIS [PMID 15115769, 17641676]; TBXAS1 [PMID 7925341, 11297515, 11465543, 18264100].
prostaglandin D2 is consumed under control of AKR1C3 [PMID 3862115, 15047184, 19010312, 19997560, 20036328].
15(S)-HPETE is consumed under control of CYP2C8; GPX1 [PMID 2501828].
leukotriene B4 is consumed under control of CYP4F2 [PMID 9539102, 9799565].
leukotriene A4 is consumed under control of LTA4H [PMID 2995393, 6490615]; LTC4S [PMID 7937884, 8052639].
arachidonic acid is consumed under control of ALOX12B [PMID 30258081]; ALOX12 [PMID 17027136]; ALOX15B, CYP2E1, CYP2J2, CYP2U1, CYP4F8, PLA2G4B; ALOX15 [PMID 8305483, 23872364]; ALOX5 [PMID 18295198, 18951527, 30258081]; CYP2B6, CYP2C8 [PMID 12675279]; CYP4A11, CYP4F3 [PMID 30259074]; PTGS1 [PMID 9266823, 10718109, 12538810, 12545150, 16141368, 20933508]; PTGS2 [PMID 8621535, 9266823, 10718109, 12538810, 18297109, 21857970 and 1 more].
glutathione is consumed under control of GPX1 [PMID 10833429, 10919671, 12398934, 12829378, 23152058, 25047527]; LTC4S.
leukotriene C4 is consumed under control of GGT1 [PMID 6122208, 21447318].
UDP-alpha-D-glucuronic acid is consumed under control of DNAJB11, ERP29, HSPA5, PDIA2, PDIA4, PDIA6, PPIB, SDF2L1, UGT1A1, UGT1A10, UGT1A3, UGT1A9, UGT2B4, UGT2B7.
3-Hydroxyibuprofen is consumed under control of CYP2C9.
prostaglandin G2 is consumed under control of PTGS1, PTGS2 [PMID 1380156, 4514999, 7947975, 9139685].
Each of 11H-14,15-EETA, 15H-11,12-EETA is consumed under control of CYP2C8.
Each of 14,15-EET, 5,6-EET, 8,9-EET is consumed under control of EPHX2 [PMID 12468260, 15096040].
ibuprofen is consumed under control of CYP2C19, CYP3A4, DNAJB11, ERP29, HSPA5, PDIA2, PDIA4, PDIA6, PPIB, SDF2L1; CYP2C8 [PMID 15289789, 15606441, 18694831]; CYP2C9 [PMID 12152005, 12464242, 15289789, 17681167, 18694831, 37406757]; UGT1A10 [PMID 15117964]; UGT1A1, UGT1A9, UGT2B4 [PMID 15843492]; UGT1A3 [PMID 15117964, 15843492]; UGT2B7 [PMID 8423545, 8517101, 15843492].
5-HPETE is used to produce 5(S)-HETE, glutathione disulfide, leukotriene A4.
Each of Lecithin, PC(14:0/20:4(5Z,8Z,11Z,14Z)) is used to produce 1-myristoyl-sn-glycero-3-phosphocholine, arachidonic acid.
11,12-EET is used to produce (5Z,8Z,14Z)-11,12-dihydroxyicosatrienoic acid.
dioxygen is used to produce 20-HETE, water.
prostaglandin E2 is used to produce prostaglandin F2alpha [PMID 7005231, 18493841]; prostaglandin A2 [PMID 2717650, 5903721].
prostaglandin I2 is used to produce 6-oxoprostaglandin F1alpha [PMID 15115769].
prostaglandin H2 is used to produce prostaglandin E2 [PMID 10922363, 12835322, 18682561]; prostaglandin I2 [PMID 15115769, 17641676]; prostaglandin F2alpha [PMID 10622721, 14979715, 16475787, 18006499, 20950588]; prostaglandin D2 [PMID 11672424, 12627223, 20667974]; thromboxane A2 [PMID 7925341, 11465543].
prostaglandin D2 is used to produce prostaglandin J2 [PMID 11907120]; 11-epi-prostaglandin F2alpha [PMID 3862115, 15047184].
12(S)-HPETE is used to produce 12(S)-HETE [PMID 6816802, 8428933, 11115402]; 12-oxo-ETE.
thromboxane A2 is used to produce thromboxane B2 [PMID 1059088, 11297515].
15(S)-HPETE is used to produce 15(S)-HETE [PMID 2501828]; 11H-14,15-EETA, 15H-11,12-EETA, 5,6-Ep-15S-HETE, glutathione disulfide.
20-hydroxy-leukotriene B4 is used to produce 20-hydroxy-20-oxoleukotriene B4.
leukotriene B4 is used to produce 20-hydroxy-leukotriene B4 [PMID 9539102, 9799565]; 12-dehydro-leukotriene B4 [PMID 8394361, 8576264, 9461497].
leukotriene A4 is used to produce leukotriene B4 [PMID 2995393, 6490615]; leukotriene C4 [PMID 7937884, 8052639].
arachidonic acid is used to produce 11,12-EET, 12(R)-HPETE, 12(S)-HPETE, 14,15-EET, 15(S)-HPETE, 16(R)-HETE, 19(S)-HETE, 20-HETE, 5,6-EET, 5-HPETE, 8(S)-HPETE, 8,9-EET, 8beta-prostane, Lecithin, PC(14:0/20:4(5Z,8Z,11Z,14Z)), prostaglandin G2, water.
glutathione is used to produce 15(S)-HETE, 5(S)-HETE, glutathione disulfide, leukotriene C4.
leukotriene C4 is used to produce L-glutamic acid; leukotriene D4 [PMID 6122208, 21447318].
UDP-alpha-D-glucuronic acid is used to produce UDP.
3-Hydroxyibuprofen is used to produce carboxyibuprofen, hydrogen peroxide.
prostaglandin J2 is used to produce 13,14-dihydro-Delta(12)-prostaglandin J2 [PMID 11907120].
prostaglandin C2 is used to produce prostaglandin B2 [PMID 234423, 11301410].
prostaglandin G2 is used to produce prostaglandin H2 [PMID 1380156, 4514999, 7947975, 9139685].
prostaglandin A2 is used to produce prostaglandin C2 [PMID 234423, 11301410].
13,14-dihydro-Delta(12)-prostaglandin J2 is used to produce 15-deoxy-Delta(12,14)-prostaglandin J2 [PMID 11907120].
6-oxoprostaglandin F1alpha is used to produce 6-oxoprostaglandin E1.
5(S)-HETE is used to produce 5-oxo-ETE [PMID 1326548].
thromboxane B2 is used to produce 11-dehydro-thromboxane B2 [PMID 3461463, 3823488, 8200461].
8beta-prostane is used to produce 2,3-dinor-8-epi-prostaglandin F1alpha, 2,3-dinor-8-epi-prostaglandin F2alpha.
11H-14,15-EETA is used to produce 11,14,15-trihydroxy-(5Z,8Z,12E)-icosatrienoic acid.
12(R)-HPETE is used to produce 12(R)-HETE [PMID 6816802, 8428933, 11115402].
14,15-EET is used to produce (5Z,8Z,11Z)-14,15-dihydroxyicosatrienoic acid [PMID 12468260, 15096040].
15H-11,12-EETA is used to produce 11,12,15-THETA.
5,6-EET is used to produce 5,6-DHET [PMID 12468260, 15096040].
8(S)-HPETE is used to produce 8(S)-HETE.
8,9-EET is used to produce (5Z,11Z,14Z)-8,9-dihydroxyicosatrienoic acid [PMID 12468260, 15096040].
ibuprofen is used to produce 1-Hydroxyibuprofen, 2-hydroxyibuprofen, 3-Hydroxyibuprofen, UDP.
5,6-Ep-15S-HETE is used to produce leukotriene A4.
1-myristoyl-sn-glycero-3-phosphocholine is used to produce Lecithin, PC(14:0/20:4(5Z,8Z,11Z,14Z)).
AKR1C3 controls production of 11-epi-prostaglandin F2alpha [PMID 3862115, 15047184].
ALOX12 controls production of 12(S)-HPETE [PMID 2217179, 2318885, 2377602, 8334154].
ALOX12B controls production of 12(R)-HPETE [PMID 9618483].
ALOX15 controls production of 15(S)-HPETE [PMID 1662607, 8334154, 11839751, 17662651, 18570379].
ALOX15B controls production of 8(S)-HPETE.
ALOX5 controls production of 5-HPETE; leukotriene A4 [PMID 3006030, 3118366, 3164719].
CBR1 controls production of prostaglandin F2alpha [PMID 7005231, 18493841].
CYP2B6 controls production of 11,12-EET [PMID 8651708]; 14,15-EET, 5,6-EET, 8,9-EET [PMID 8631948, 8651708, 8913342, 11451964].
CYP2C19 controls production of 2-hydroxyibuprofen, 3-Hydroxyibuprofen.
CYP2C8 controls production of 11,12,15-THETA, 11,14,15-trihydroxy-(5Z,8Z,12E)-icosatrienoic acid, 11H-14,15-EETA, 15H-11,12-EETA, 16(R)-HETE, 2-hydroxyibuprofen, 3-Hydroxyibuprofen.
CYP2C9 controls production of 2-hydroxyibuprofen, 3-Hydroxyibuprofen, carboxyibuprofen; hydrogen peroxide [PMID 25061110].
Each of CYP2E1, CYP2J2 controls production of 19(S)-HETE.
CYP2U1 controls production of 19(S)-HETE, water; 20-HETE [PMID 9618440, 12432928, 14660610, 15258110, 15611369].
CYP3A4 controls production of 2-hydroxyibuprofen.
CYP4A11 controls production of water; 20-HETE [PMID 9618440, 12432928, 14660610, 15258110, 15611369, 30259074].
CYP4F2 controls production of 20-hydroxy-leukotriene B4 [PMID 9539102, 9799565].
CYP4F3 controls production of 20-HETE [PMID 30259074].
CYP4F8 controls production of 20-HETE, water.
Each of DNAJB11, ERP29, HSPA5, PDIA2, PDIA4, PDIA6, PPIB, SDF2L1 controls production of UDP.
EPHX2 controls production of (5Z,11Z,14Z)-8,9-dihydroxyicosatrienoic acid, (5Z,8Z,11Z)-14,15-dihydroxyicosatrienoic acid, (5Z,8Z,14Z)-11,12-dihydroxyicosatrienoic acid, 5,6-DHET [PMID 12468260, 15096040].
GGT1 controls production of L-glutamic acid; leukotriene D4 [PMID 6122208, 21447318].
GPX1 controls production of 15(S)-HETE [PMID 2501828]; glutathione disulfide; 5(S)-HETE [PMID 6816802, 8428933, 10549853, 11115402].
LTA4H controls production of leukotriene B4 [PMID 2827578, 2995393, 6490615, 17371808, 20840853].
LTC4S controls production of leukotriene C4 [PMID 7937884, 8052639, 10666225].
PLA2G4B controls production of 1-myristoyl-sn-glycero-3-phosphocholine, Lecithin, PC(14:0/20:4(5Z,8Z,11Z,14Z)), arachidonic acid.
PRXL2B controls production of prostaglandin F2alpha [PMID 18006499, 20950588].
PTGDS controls production of prostaglandin D2 [PMID 20667974].
PTGES controls production of prostaglandin E2 [PMID 10922363, 12835322, 17369862, 18682561, 19428335, 20042640].
PTGIS controls production of prostaglandin I2 [PMID 15115769, 17641676].
Each of PTGS1, PTGS2 controls production of prostaglandin H2 [PMID 1380156, 4514999, 7947975, 9139685]; prostaglandin G2 [PMID 4521806, 4776443].
TBXAS1 controls production of thromboxane A2 [PMID 7925341, 11465543].
UGT1A1 controls production of UDP [PMID 1339448, 3082969, 4639028, 6654901, 6796486, 8027054 and 2 more].
UGT1A10 controls production of UDP [PMID 18052085, 19545173, 27556486].
Each of UGT1A3, UGT1A9 controls production of UDP [PMID 8687483, 12433823, 14570768, 15135306, 16258079].
Each of UGT2B4, UGT2B7 controls production of UDP [PMID 8687483, 16258079].
Each of 5-HPETE, 15(S)-HPETE, leukotriene A4 reacts with glutathione.
dioxygen reacts with arachidonic acid.
arachidonic acid reacts with 1-myristoyl-sn-glycero-3-phosphocholine.
UDP-alpha-D-glucuronic acid reacts with ibuprofen.
Each of SLC22A6, SLC22A8 controls transport of the chemical ibuprofen.
Found in complexes with one another: DNAJB11, ERP29, HSPA5, PDIA2, PDIA4, PDIA6, PPIB, SDF2L1, UGT1A1.

Genes (48): AKR1C3, ALOX12, ALOX12B, ALOX15, ALOX15B, ALOX5, CBR1, CYP2B6, CYP2C19, CYP2C8, CYP2C9, CYP2E1, CYP2J2, CYP2U1, CYP3A4, CYP4A11, CYP4F2, CYP4F3, CYP4F8, DNAJB11, EPHX2, ERP29, GGT1, GPX1, HSPA5, LTA4H, LTC4S, PDIA2, PDIA4, PDIA6, PLA2G4B, PPIB, PRXL2B, PTGDS, PTGES, PTGIS, PTGS1, PTGS2, SDF2L1, SLC22A6, SLC22A8, TBXAS1, UGT1A1, UGT1A10, UGT1A3, UGT1A9, UGT2B4, UGT2B7
Small molecules (73): (5Z,11Z,14Z)-8,9-dihydroxyicosatrienoic acid; (5Z,8Z,11Z)-14,15-dihydroxyicosatrienoic acid; (5Z,8Z,14Z)-11,12-dihydroxyicosatrienoic acid; 1-Hydroxyibuprofen; 1-myristoyl-sn-glycero-3-phosphocholine; 11,12,15-THETA; 11,12-EET; 11,14,15-trihydroxy-(5Z,8Z,12E)-icosatrienoic acid; 11-dehydro-thromboxane B2; 11-epi-prostaglandin F2alpha; 11H-14,15-EETA; 12(R)-HETE; 12(R)-HPETE; 12(S)-HETE; 12(S)-HPETE; 12-dehydro-leukotriene B4; 12-oxo-ETE; 13,14-dihydro-Delta(12)-prostaglandin J2; 14,15-EET; 15(S)-HETE; 15(S)-HPETE; 15-deoxy-Delta(12,14)-prostaglandin J2; 15H-11,12-EETA; 16(R)-HETE; 19(S)-HETE; 2,3-dinor-8-epi-prostaglandin F1alpha; 2,3-dinor-8-epi-prostaglandin F2alpha; 2-hydroxyibuprofen; 20-HETE; 20-hydroxy-20-oxoleukotriene B4; 20-hydroxy-leukotriene B4; 3-Hydroxyibuprofen; 5(S)-HETE; 5,6-DHET; 5,6-EET; 5,6-Ep-15S-HETE; 5-HPETE; 5-oxo-ETE; 6-oxoprostaglandin E1; 6-oxoprostaglandin F1alpha; 8(S)-HETE; 8(S)-HPETE; 8,9-EET; 8beta-prostane; L-glutamic acid; Lecithin; PC(14:0/20:4(5Z,8Z,11Z,14Z)); UDP; UDP-alpha-D-glucuronic acid; arachidonic acid; carboxyibuprofen; dioxygen; glutathione; glutathione disulfide; hydrogen peroxide; ibuprofen; leukotriene A4; leukotriene B4; leukotriene C4; leukotriene D4; prostaglandin A2; prostaglandin B2; prostaglandin C2; prostaglandin D2; prostaglandin E2; prostaglandin F2alpha; prostaglandin G2; prostaglandin H2; prostaglandin I2; prostaglandin J2; thromboxane A2; thromboxane B2; water